Organism: Burkholderia pseudomallei (strain 1710b)

Sub-pathway: 5-formamido-1-(5-phospho-D-ribosyl)imidazole-4-carboxamide from 5-amino-1-(5-phospho-D-ribosyl)imidazole-4-carboxamide (10-formyl THF route)
Step 1 of 1: Bifunctional purine biosynthesis protein PurH, gene purH (BURPS1710b_3403), UniProt Q3JNS8, EC 2.1.2.3, 3.5.4.10
  (6R)-10-formyltetrahydrofolate + 5-amino-1-(5-phospho-beta-D-ribosyl)imidazole-4-carboxamide = 5-formamido-1-(5-phospho-D-ribosyl)imidazole-4-carboxamide + (6S)-5,6,7,8-tetrahydrofolate [RHEA:22192]
  IMP + H2O = 5-formamido-1-(5-phospho-D-ribosyl)imidazole-4-carboxamide [RHEA:18445]
  Evidence for the pathway: by sequence model

Sub-pathway: IMP from 5-formamido-1-(5-phospho-D-ribosyl)imidazole-4-carboxamide
Step 1 of 1: Bifunctional purine biosynthesis protein PurH, gene purH (BURPS1710b_3403), UniProt Q3JNS8, EC 2.1.2.3, 3.5.4.10
  (6R)-10-formyltetrahydrofolate + 5-amino-1-(5-phospho-beta-D-ribosyl)imidazole-4-carboxamide = 5-formamido-1-(5-phospho-D-ribosyl)imidazole-4-carboxamide + (6S)-5,6,7,8-tetrahydrofolate [RHEA:22192]
  IMP + H2O = 5-formamido-1-(5-phospho-D-ribosyl)imidazole-4-carboxamide [RHEA:18445]
  Evidence for the pathway: by sequence model

Sub-pathway: N(2)-formyl-N(1)-(5-phospho-D-ribosyl)glycinamide from N(1)-(5-phospho-D-ribosyl)glycinamide (formate route)
Step 1 of 1: Formate-dependent phosphoribosylglycinamide formyltransferase, gene purT (BURPS1710b_1349), UniProt Q3JUJ4, EC 6.3.1.21
  N(1)-(5-phospho-beta-D-ribosyl)glycinamide + formate + ATP => N(2)-formyl-N(1)-(5-phospho-beta-D-ribosyl)glycinamide + ADP + phosphate + H(+) [RHEA:24829]
  Evidence for the pathway: by sequence model

Sub-pathway: 5-amino-1-(5-phospho-D-ribosyl)imidazole from N(2)-formyl-N(1)-(5-phospho-D-ribosyl)glycinamide
Step 2 of 2: Phosphoribosylformylglycinamidine cyclo-ligase, gene purM (BURPS1710b_3311), UniProt Q3JP21, EC 6.3.3.1
  2-formamido-N(1)-(5-O-phospho-beta-D-ribosyl)acetamidine + ATP = 5-amino-1-(5-phospho-beta-D-ribosyl)imidazole + ADP + phosphate + H(+) [RHEA:23032]
  Location: Cytoplasm
  Evidence for the pathway: by sequence model

Pathway: IMP biosynthesis via de novo pathway (purine metabolism) in Burkholderia pseudomallei (strain 1710b).
